allopregnanolone biosynthesis

2 reactions in ModelSEED biochemistry, ordered through shared intermediates.

1. unnamed reaction (rxn40705): 3beta-Hydroxy-5alpha-pregnane-20-one + NAD-P-OR-NOP <=> H+ + 5alpha-Pregnane-3,20-dione + NADH-P-OR-NOP. EC 1.1.1.213
2. 5alpha-pregnane-3,20-dione:NADP+ 5-oxidoreductase (rxn01583): NADP + 5alpha-Pregnane-3,20-dione <=> NADPH + H+ + Progesterone. EC 1.3.1.22, 1.3.1.30

Classes: Sterol Biosynthesis; Fatty Acid and Lipid Biosynthesis